Organism: Homo sapiens
Source: HPA subcellular, additional location

Members (3):
MRPL44, PHPT1, STK16

Category: Nuclear bodies;Nucleoplasm;Plasma membrane